Regulator: SFMBT2 (Scm like with four mbt domains 2)
Species: Homo sapiens
Database: CollecTRI2
Regulator class: transcription cofactor
Content: signed links from curated resources and from text mining of abstracts (ExTRI2); counts in brackets are statements of an increase or a decrease

Activated targets (5):
- MTDH (metadherin): ExTRI2; PMID 37642831
- CREB1 (cAMP responsive element binding protein 1): ExTRI2; PMID 30510446
- SOX9 (SRY-box transcription factor 9): ExTRI2 (3 up, 0 down); PMID 30272322
- PCK1 (phosphoenolpyruvate carboxykinase 1): ExTRI2; PMID 26908462
- CD82 (CD82 molecule): ExTRI2; PMID 27340776

Repressed targets (10):
- MMP9 (matrix metallopeptidase 9): ExTRI2; PMID 27340776
- CXCL10 (C-X-C motif chemokine ligand 10): ExTRI2 (1 up, 1 down); PMID 32971847
- CCL2 (C-C motif chemokine ligand 2): ExTRI2 (1 up, 1 down); PMID 32971847
- MMP2 (matrix metallopeptidase 2): ExTRI2; PMID 27340776
- MMP26 (matrix metallopeptidase 26): ExTRI2; PMID 27340776
- HOXB13 (homeobox B13): ExTRI2 (0 up, 2 down); PMID 23385818
- MMP3 (matrix metallopeptidase 3): ExTRI2; PMID 27340776
- NCOR1 (nuclear receptor corepressor 1): ExTRI2; PMID 27340776
- CCL20 (C-C motif chemokine ligand 20): ExTRI2 (1 up, 1 down); PMID 32971847
- CXCL8 (C-X-C motif chemokine ligand 8): ExTRI2 (1 up, 1 down); PMID 32971847

Targets with no sign in the literature, given a positive sign by the database's default rules (1):
- SLC1A5 (solute carrier family 1 member 5): ExTRI2; PMID 34530825
